Caption: . Summary of the mechanism involved in statin-induced cell death in cancer cells. MEV cascade inhibitors induce the intrinsic apoptotic pathway which is regulated by gernaylgenralyation of small Rho GTPAse protein.
Paper: Mevalonate Cascade Inhibition by Simvastatin Induces the Intrinsic Apoptosis Pathway via Depletion of Isoprenoids in Tumor Cells. Javad Alizadeh, et al. Sci Rep. 2017;7:44841. PMC5366866, F7
Pathway figure: Mevalonate Cascade Inhibition by Simvastatin Induces the Intrinsic Apoptosis Pathway via Depletion of Isoprenoids in Tumor Cells
